ScrR regulon
Macrococcus caseolyticus JCSC5402, RegPrecise 3

Biological process: Sucrose utilization
Effector: Sucrose-6-phosphate
Regulator family: LacI
Regulator locus tag: MCCL_0372
Regulog: ScrR - Staphylococcaceae
Regulator type: Transcription factor
Regulation mode: repressor
Size: 3 genes in 1 operons
Method: comparative genomics reconstruction; positions are relative to the first gene's start codon

Regulated operons:
Operon scrB-scrK-scrA2
  Site: AAATGGAACCGGTTCCAAAG at -30 (score 6.1)
  scrB (MCCL_0373): sucrose-6-phosphate hydrolase
  scrK (MCCL_0374): fructokinase
  scrA2 (MCCL_0375): non-orthologous PTS system sucrose-specific IIBC component
